EC 2.7.1.190: aminoglycoside 2''-phosphotransferase

Reaction catalysed:
- a gentamycin + GTP = a gentamycin 2''-phosphate + GDP + H(+)
Other names: aminoglycoside (2'') kinase; APH(2''); gentamicin kinase; gentamicin phosphotransferase
Comments:
- This bacterial enzyme phosphorylates many 4,6-disubstituted aminoglycoside antibiotics that have a hydroxyl group at position 2'', including kanamycin A, kanamycin B, tobramycin, dibekacin, arbekacin, amikacin, gentamicin C, sisomicin and netilmicin.
- In most, but not all, cases the phosphorylation confers resistance against the antibiotic.
- Some forms of the enzyme use ATP as a phosphate donor in appreciable amount.
- The enzyme is often found as a bifunctional enzyme that also catalyzes 6'-aminoglycoside N-acetyltransferase activity.
- The bifunctional enzyme is the most clinically important aminoglycoside-modifying enzyme in Gram-positive bacteria, responsible for high-level resistance in both Enterococci and Staphylococci.
Class: Transferases (EC 2.-.-.-) > Transferring phosphorus-containing groups (EC 2.7.-.-) > Phosphotransferases with an alcohol group as acceptor (EC 2.7.1.-)
Rhea reactions: a gentamycin + GTP = a gentamycin 2''-phosphate + GDP + H(+) (RHEA:48872)

Swiss-Prot proteins (8 in 8 organisms):
- Enterococcus faecalis (strain ATCC 700802 / V583): aacA-aphD (P0A0C2)
- Enterococcus faecium (Streptococcus faecium): aacA-aphD (Q52S23)
- Mammaliicoccus sciuri (Staphylococcus sciuri): aacA-aphD (Q7ATH9)
- Staphylococcus aureus: aacA-aphD (P0A0C1)
- Staphylococcus aureus (strain Mu50 / ATCC 700699): aacA-aphD (P0A0C0)
- Staphylococcus epidermidis (strain ATCC 35984 / DSM 28319 / BCRC 17069 / CCUG 31568 / BM 3577 / RP62A): aacA-aphD (Q5HMP3)
- Staphylococcus haemolyticus (strain JCSC1435): aacA-aphD (Q4L605)
- Staphylococcus warneri: aacA-aphD (Q7ATH7)
